Category: Opsin
Organism: Homo sapiens
Source: HPMR, subsubclass

Members (9):
- OPN1LW, OPN1MW, OPN1SW, OPN3, OPN4, OPN5, RGR, RHO, RRH